Reaction: 2 reduced [NADPH--hemoprotein reductase] (MNXM1090405) + 2 O2 (MNXM735438) + L-phenylalanine (MNXM741664) = 2 oxidized [NADPH--hemoprotein reductase] (MNXM1090406) + (E)-phenylacetaldehyde oxime (MNXM1108058) + CO2 (MNXM13) + 3 H2O (WATER)
Not balanced or not checked.
Compounds:
- reduced [NADPH--hemoprotein reductase] (MNXM1090405; rheaG:11964)
- O2 (MNXM735438; chebi:15379), O2, charge 0, SMILES O=O
- L-phenylalanine (MNXM741664; chebi:58095), C9H11NO2, charge 0, SMILES [NH3+][C@@H](CC1=CC=CC=C1)C(=O)[O-]
- oxidized [NADPH--hemoprotein reductase] (MNXM1090406; rheaG:11965)
- (E)-phenylacetaldehyde oxime (MNXM1108058; chebi:47793), C8H9NO, charge 0, SMILES O/N=C/CC1=CC=CC=C1
- CO2 (MNXM13; chebi:16526), CO2, charge 0, SMILES O=C=O
- H2O (WATER; mnx:WATER), H2O, charge 0, SMILES [H]O[H]

The same reaction in each source database:
- Rhea: L-phenylalanine + 2 reduced [NADPH--hemoprotein reductase] + 2 O2 = (E)-phenylacetaldehyde oxime + 2 oxidized [NADPH--hemoprotein reductase] + CO2 + 3 H2O + 2 H(+)

Names: phenylalanine N-monooxygenase
EC numbers: 1.14.14.40 (phenylalanine N-monooxygenase)
Source identifiers: Rhea 33263
MetaNetX MNXR166850
